Regulon: NorR regulon
Organism: Escherichia coli K-12 MG1655
Source: RegulonDB 14.5
Regulator type: transcription factor
Targets: 3 genes (2 activated, 1 repressed, 0 both)
Site symmetry: inverted-repeat
Sequences: binding site in capitals, flanks in lower case
NorR, "NO reduction and detoxification Regulator," is one of several regulatory proteins, such as Fur, SoxR, and OxyR, that are involved in the response to reactive nitrogen species. Under anaerobic and microaerobic conditions it activates transcription of the norVW operon, encoding a nitric oxide (NO)-reducing flavorubredoxin that detoxifies NO . It was determined by Genomic SELEX screening that NorR binds strongly only between norR and norVW, and it binds with minor strength between genes such as sad/yneJ and glpF/zapB . It has been classified as a single-target transcription factor . A norR mutant is completely defective with respect to anaerobic NO detoxification and is sensitive to reactive nitrogen intermediates generated from nitroprusside. The norR gene is transcribed divergently from norVW and autoregulated .
Encoded by: norR
Also called: NorR; YgaA
Active forms: NorR

Regulated transcription units and genes:
- norVW (promoter norVp, sigma54): norV, anaerobic nitric oxide reductase flavorubredoxin; norW, NADH:flavorubredoxin reductase
    activator, site tttgcctcacTGTCAATTTGACTatagatattg at -132.0 from the transcription start; confirmed evidence (automated inference based on similarity to consensus sequences; binding of purified proteins; high-throughput genomic selex-chip evidence; gene expression analysis). PMID 11751865, 12142437, 12529359, 15375149, 15694381, 16417519, 15667300, 34220787
    activator, site ctatagatatTGTCATATCGACCatttgattga at -111.0 from the transcription start; confirmed evidence (automated inference based on similarity to consensus sequences; binding of purified proteins; high-throughput genomic selex-chip evidence; gene expression analysis). PMID 11751865, 12142437, 12529359, 15375149, 15694381, 16417519, 15667300, 34220787
    activator, site tttgattgatAGTCATTTTGACTactcattaat at -87.0 from the transcription start; confirmed evidence (automated inference based on similarity to consensus sequences; binding of purified proteins; high-throughput genomic selex-chip evidence; gene expression analysis). PMID 11751865, 12142437, 12529359, 15375149, 15667300, 15694381, 16417519, 34220787
- norR (promoter norRp): norR, DNA-binding transcriptional dual regulator NorR
    repressor, site attaatgagtAGTCAAAATGACTatcaatcaaa at -45.0 from the transcription start; confirmed evidence (automated inference based on similarity to consensus sequences; binding of purified proteins; high-throughput genomic selex-chip evidence; gene expression analysis). PMID 15375149, 15694381, 16417519, 34220787, 15667300
    repressor, site tcaatcaaatGGTCGATATGACAatatctatag at -21.0 from the transcription start; confirmed evidence (automated inference based on similarity to consensus sequences; binding of purified proteins; high-throughput genomic selex-chip evidence; gene expression analysis). PMID 15694381, 16417519, 15375149, 15667300, 34220787
    repressor, site caatatctatAGTCAAATTGACAgtgaggcaaa at 1.0 from the transcription start; confirmed evidence (automated inference based on similarity to consensus sequences; binding of purified proteins; high-throughput genomic selex-chip evidence; gene expression analysis). PMID 15694381, 16417519, 15375149, 15667300, 34220787
